ALDH2 (aldehyde dehydrogenase 2 family (mitochondrial))
Signalling relations curated in SPIKE. Organism: Homo sapiens.

Upstream: HNF4A regulates (effect not stated) ALDH2 by transcription regulation [Stewart 1998, PMID 9765594]
Interacts with: IGSF21 (Y2H) [PMID 16169070, 17145710]; CRMP1 (IP) [PMID 16169070]; UNC119 (IP) [PMID 16169070]; DENND10 (Y2H) [PMID 17145710]; EIF6 (IP) [PMID 16169070]; HSPD1 (IP) [PMID 16189514]; SLC35F6 (Y2H) [PMID 16169070]; ITGB3BP (Y2H) [PMID 16169070, 17145710]; ERG28 (IP) [PMID 16169070]